# CEACAM1
Type: protein
Organism: Homo sapiens
Identifier: P13688
Protein name: Cell adhesion molecule CEACAM1

Curated causal relations that act on it:
1. CAMK2D (Calcium/calmodulin-dependent protein kinase type II subunit delta) up-regulates CEACAM1 by phosphorylation at Thr457 (CFLHFGKtGRASDQR).
  Evidence (PMID 24302721; Homo sapiens, breast): Camkiid specifically phosphorylates thr-457 on ceacam1-sf, which in turn regulates the process of lumen formation via apoptosis of the central acinar cells.
2. SRC (Proto-oncogene tyrosine-protein kinase Src) up-regulates the activity of CEACAM1 by phosphorylation at Tyr520 (LTATEIIySEVKKQ), Tyr493 (NKMNEVTySTLNFEA).
  Evidence (PMID 9867848; Homo sapiens, HEK-293 cell): Recent reports have also suggested that Bgp1 behaves as a signal transduction molecule. Several physiological events promote the Tyr phosphorylation of Bgp1 on one or two Tyr residues within its cytoplasmic domain (Tyr-488 and Tyr-515). BGP becomes Tyr-phosphorylated by Src-like Tyr kinases in activated neutrophils (24) and in human colon carcinoma cellsWe have recently shown that Tyr phosphorylation of the mouse Bgp1 cytoplasmic domain in CT51 mouse colonic carcinoma cells led to its binding to the protein-Tyr phosphatase SHP-1 and that this event required the presence of both Tyr-488 and Tyr-515